TUBB (tubulin, beta)
Signalling relations curated in SPIKE. Organism: Homo sapiens.

- Member of: Tubulin beta (family); tubulin, beta (family)
- Upstream: ABL1 regulates (effect not stated) TUBB by phosphorylation [Boyle 2007, PMID 17892306] [Colicelli 2010, PMID 20841568]
- Interacts with: RIPK2 [PMID 14743216]; TRAF2 [PMID 14743216]; LAPTM4A (Y2H) [PMID 16169070]; MARK4 (Y2H) [PMID 17145710]; MAP3K14 (IP) [PMID 14743216]; INSM1 (Y2H) [PMID 16169070]; EEF1G (Y2H) [PMID 16169070]; YWHAZ [PMID 15324660]; YWHAG [PMID 15324660]; YWHAB [PMID 15324660]; NFKB1 (IP) [PMID 14743216]; MAP3K1 [PMID 14743216]; TTK (IP) [PMID 15304323]; NFKB2 [PMID 14743216]; ROBO1 (Y2H) [PMID 16169070]; NFKBIE [PMID 14743216]; MAP3K7 (IP) [PMID 14743216]; MAP4K4 [PMID 14743216]; SPTSSA (Y2H) [PMID 16169070]; TBK1 [PMID 14743216]; IKBKE [PMID 14743216]; MAP3K3 [PMID 14743216]; NFKBIA [PMID 14743216]; DISC1 (Y2H) [PMID 17043677, 17145710]; DDX39B (Y2H) [PMID 16169070]
- Interacts with: RIPK1 (IP) [PMID 14743216]; TRAF1 [PMID 14743216]; TJP1 (Y2H) [PMID 16944923, 17145710]; NFKBIB [PMID 14743216]; RPAIN [PMID 14743216]; IKBKB [PMID 14743216]; APP (Y2H) [PMID 17145710]; RELA (IP) [PMID 14743216]; MRPL30 (Y2H) [PMID 16169070]; TNFRSF1A [PMID 14743216]; TAB2 [PMID 14743216]; TNFRSF1B [PMID 14743216]; TRADD (IP) [PMID 14743216]; ACTB (Y2H) [PMID 17145710]; EGFR (Y2H) [PMID 17145710]; PRIM1 [PMID 14743216]; MPRIP [PMID 14743216]; CROT [PMID 14743216]; DDX5 (Y2H) [PMID 16169070]; TAB1 [PMID 14743216]; STAU1 [PMID 15121898]; CHUK [PMID 14743216]; SEL1L3 (Y2H) [PMID 16169070]; WDR11 (Y2H) [PMID 16169070]; IKBKG [PMID 14743216]
- Interacts with: TRAF6 [PMID 14743216]; GABARAP (Y2H) [PMID 16169070]; PPP1R13B (Y2H) [PMID 16169070]; RIPK3 (IP) [PMID 14743216]; RELB (IP) [PMID 14743216]